Organism: Homo sapiens
Source: UniProt tissue, tissue

Members (8):
1. COL4A4, LAMA2, LEPR, NTRK2, SLC29A4, SLC4A5, SLCO1C1, TRPM3

Category: Choroid plexus